EC 2.1.1.6: catechol O-methyltransferase (BRENDA) (part 9 of 9)
Reaction: S-adenosyl-L-methionine + a catechol = S-adenosyl-L-homocysteine + a guaiacol

Application:
- analysis (design of electrochemical biosensor systems for the detection of specific DNA sequences in PCR-amplified nucleic acids related to the catechol-O-methyltransferase Val108/158Met polymorphism based on intrinsic guanine signal); Homo sapiens [Ozkan-Ariksoysal 2008]
- analysis (high-performance liquid chromatography determination of methionine adenosyltransferase activity using catechol-O-methyltransferase-coupled fluorometric detection, a nonradioactive, sensitive, rapid, and specific method for the determination of methionine adenosyltransferase activity); Homo sapiens [Wang 2003]
- medicine (COMT Val158Met polymorphism modulates the association between physical activity, areal bone mineral density, and trabecular volumetric bone mineral density, suggesting that this polymorphism is of importance for bone mineral density in subjects with a low level of physical activity); Homo sapiens [Lorentzon 2007]
- medicine (COMT activity and increased formation of depurinating adducts can be critical factors leading to initiation of breast cancer); Homo sapiens [Lu 2007]
- medicine (COMT activity has an influence on cell transforming activity and its related genetic effects of catechol estrogens imply that an individual activity of COMT may be one of the etiological factors in endogenous estrogen-induced carcinogenesis); Mesocricetus auratus [Hirose 2007]
- medicine (COMT genotype directly influences cognitive phenotype in Parkinsons disease through altering activation in a frontoparietal executive neural network. COMT genotype has differing effects on prefrontal function according to underlying dopaminergic state); Homo sapiens [Williams-Gray 2007]
- medicine (L-dopa treatment is an acquired cause of hyperhomocysteinemia. The mechanism underlying L-dopa-related hyperhomocysteinemia is the O-methylation of the drug catalyzed by the enzyme catechol-O-methyltransferase. L-Dopa is the gold standard in the symptomatic management of Parkinsons disease, but its long-term treatment is complicated by the elevation in plasma homocysteine concentrations, due to the O-methylation by COMT); Homo sapiens [Zoccolella 2007]
- medicine (a functional COMT polymorphism (Val158Met) predicts performance in tasks of prefrontal executive function and the neurophysiological response measured with electroencephalography and functional magnetic resonance imaging in tasks assessing working memory. In fact, individuals with the Val/Val genotype, which encodes for the high-activity enzyme resulting in lower dopamine concentrations in the prefrontal cortex, perform less well and are less efficient physiologically than Met/Met individuals); Homo sapiens [Apud 2007]
- medicine (association between the COMT Val158Met polymorphism and anger-related personality traits in suicide attempters. COMT Val158Met shows a strong effect on Trait Anger and Anger Control scores in female suicide attempters and a weaker effect on the Trait Anger score in violent suicide attempters of both genders); Homo sapiens [Baud 2007]
- medicine (association of the catechol-O-methyltransferase polymorphism with methylphenidate response in a classroom setting in children with attention-deficit hyperactivity disorder. 62.5% of the patients showing a good response to methylphenidate treatment have the Val/Val genotype, 41.7% and 11.7% of the patients showing a poor response to methylphenidate treatment as assessed by their teachers have the Val/Met and Met/Met genotypes); Homo sapiens [Cheon 2008]
- medicine (best-characterized single nucleotide polymorphism of the COMT gene consists of a valine-to-methionine substitution at codon 108/158. In homozygous carriers of Met, but not Val alleles, the activity of COMT and methionine sulfoxide reductase are significantly correlated throughout all tested brain regions); Homo sapiens [Moskovitz 2015]
- medicine (both melanotic melanoma SK-mel-1 and Ha-Cat cells express COMT activity. In SK-mel-1, COMT activity is reduced nearly 50% both 24 h and 48 h after a high dose UVB. In Ha-Cat cells, COMT activity increases 24 h after a high dose UVB but decreases at 48 h. Tolcapone increases significantly the cytotoxic effect of high dose UVB irradiation only in HaCat. High concentrations of tolcapone reduce melanin levels in melanoma cells parallel to reduced cell numbers); Homo sapiens [Magina 2012]
- medicine (catechol-O-methyltransferase activity and protein expression are increased in the substantia nigra after inflammation induced by lipopolysaccharides. These changes in glial and perivascular catechol-O-methyltransferase activity may have clinical relevance for Parkinsons disease drug treatment due to increased metabolism of levodopa in the brain); Rattus norvegicus [Helkamaa 2007]
- medicine (comparison of COMT isoforms and implications for breast cancer risk); Homo sapiens [Dawling 2001]
- medicine (despite successful lesioning of dopaminergic and noradrenergic neurons, no changes in COMT protein expression or activity are observed); Rattus norvegicus [Schendzielorz 2013]
- medicine (enzymatic activities of functional COMT single-nucleotide polymorphisms in red blood cells in 24 healthy human volunteers, supplemented with750 mg of epigallocatechin-3-gallate.The homozygousVal-Met substitution in the SNPrs 4680 results in significantly decreased COMT activity. Enzymatic COMT activities are also affected by the other COMT polymorphisms. Epigallocatechin-3-gallate plasma levels significantly increase after intervention.They are not influenced by any of the COMT SNPs and different enzyme activities. Ingestion of 750 mg epigallocatechin-3-gallate does not result in impairment of COMT activity. However, COMT activity is significantly increased by 24% after epigallocatechin-3-gallate consumption); Homo sapiens [Lorenz 2014]
- medicine (genetic variation in COMT gene (MIM 116790) is associated with altered prefrontal cortex function and higher risk for schizophrenia. A common single-nucleotide polymorphism within COMT, Val158Met, significantly affects protein abundance and enzyme activity but not mRNA expression levels. Val is a predominant factor that determines higher COMT activity in the prefrontal cortex, which presumably leads to lower synaptic dopamine levels and relatively deleterious prefrontal function); Homo sapiens [Chen 2004]
- medicine (in boys there appeared to be a population shift toward higher verbal IQ with increasing Met allele dose (Val108/158Met polymorphism). The effects on IQ are significantly greater in pubertal than in prepubertal boys. In girls, there are no significant effects of genotype on cognition); Homo sapiens [Barnett 2007]
- medicine (inhibition of catechol-O-methyltransferase enzyme by entacapone decreases the antiproliferative effects of fisetin and quercetin on Hep-G2 cells); Homo sapiens [Poor 2016]
- medicine (inhibition of catechol-O-methyltransferase is an important approach in the treatment of Parkinson's disease); Homo sapiens [Lerner 2003]
- medicine (low COMT activity leads to increased pain sensitivity via a beta2/3-adrenergic mechanism. These findings are of considerable clinical importance, suggesting that pain conditions resulting from low COMT activity and/or elevated catecholamine levels can be treated with pharmacological agents that block both beta2- and beta3-adrenergic receptors); Rattus norvegicus [Nackley 2007]
- medicine (significant association between the COMT Val158Met polymorphism and specific clinical features related to the onset of psychosis in a large and representative sample of first episode patients. These results suggest that COMT genotype may have a role in the pathogenesis of psychotic disorders and therefore takes part in the etiological model for schizophrenia and other psychoses); Homo sapiens [Pelayo-Teran 2008]
- medicine (single nucleotide polymorphisms rs6269, rs4633, rs4818, and rs4680, tagging the common putative functional COMT haplotypes, are genotyped in 435 adult subjects with a clinical diagnosis of ADHD and 383 controls and analyzed for association with attention-deficit/hyperactivity disorder and the hyperactivity/impulsivity and in attention dimensions from the Adult ADHD Self-Report Scale. Haplotype analysis reveales that the rs6269 risk allele tags the suggested high COMT-activity haplotype, which is associated with the highest hyperactivity/impulsivity score); Homo sapiens [Halleland 2009]
- medicine (subjects carrying the Val/Val genotype of the Val108/158Met polymorphism show increased energy expenditure and fat-oxidation upon ingestion of green tea catechins vs placebo, whereas subjects carrying the Met/Met genotype react similarly to green tea and placebo ingestion. The differences in responses are due to the different responses on PL ingestion, but similar responses to green tea ingestion. The different alleles of the functional COMT Val108/158Met polymorphism appear to play a role in the inter-individual variability for energy expenditure and fat oxidation after green tea treatment); Homo sapiens [Hursel 2014]
- medicine (the COMT Val158Met polymorphism is associated with fracture risk in elderly men, through a mechanism independent of bone mineral density); Homo sapiens [Stolk 2007]
- medicine (the functional catechol-O-methyltransferase (COMT) Val158Met polymorphism interacts significantly with total Childhood Trauma Questionnaire abuse scores to impact perceived dissociation. The Val/Val genotype is associated with increasing levels of dissociation in participants exposed to higher levels of childhood trauma. The opposite is observed in people with Met/Met genotypes who display decreased dissociation with increasing self-reported childhood trauma. COMT Val158Met polymorphism is involved in mediating the relationship between trauma and psychopathology); Homo sapiens [Savitz 2008]
- medicine (the present meta-analysis provides tentative support for the COMT Val158met polymorphism as a possible risk factor for panic disorder, with differential effects in Caucasian and Asian populations, and suggests a female-specific effect); Homo sapiens [Domschke 2007]
- medicine (therapeutic potential of manipulating COMT activity to alter dopaminergic neurotransmission in the prefrontal cortex); Mus musculus [Yavich 2007]
- medicine COMT activity may alter neurotransmitter deposition and transport; Homo sapiens [Eshleman 1997]
- synthesis (predictive artificial neural network models of the soluble COMT activity for production in a batch Escherichia coli culture process. Models predict a maximum COMT activity of 183.73 nmol/h, at 40°C, pH 6.5 and stirring rate of 351 rpm, and 132.90 nmol/h, at 35°C, pH 6.2 and stirring rate of 351 rpm, for semi-defined and complex medium, respectively. These results represent a 4fold increase in total activity by comparison to the standard operational conditions); Homo sapiens [Silva 2012]

Names used:
- catechol-O-methyl transferase; Homo sapiens, Neotoma stephensi [Mantione 2008, Skopec 2011]
- catechol-O-methyl transferase, membrane bound; Neotoma albigula [Skopec 2011]
- catechol-O-methyl transferase, soluble; Neotoma albigula [Skopec 2011]
- catechol-O-methyltransferase; Sus scrofa, Homo sapiens, Rattus norvegicus, Penaeus chinensis, Sus scrofa domesticus [Rutherford 2008a, Wentz 2007, Li 2010, Ellermann 2011, Zhu 2010, Kiss 2010, Yalcin 2010]
- catechol-O-methyltransferase (soluble and membrane-bound isoforms encoded by a single gene); Mus musculus [Myoehaenen 2010]
- catechol-O-transferase; Homo sapiens [Rautio 2010]
- COMT; Homo sapiens, Rattus norvegicus, Mycolicibacterium vanbaalenii, Mesocricetus auratus, Sus scrofa, Mus musculus, Callithrix jacchus [Chen 2004, Masuda 2003, Tsunoda 2004, Yao 2003, Nagai 2004, Cotton 2004, Kim 2004, Lerner 2003, van Duursen 2004, Mantione 2008, Baud 2007, Domschke 2007, Pelayo-Teran 2008, Barnett 2007, Ozkan-Ariksoysal 2008, Hirano 2007a, Lehmann 2008, Zoccolella 2007, Apud 2007, Zahid 2007, Cheon 2008, Hirose 2007, Savitz 2008, Lorentzon 2007, Stolk 2007]
- COMT; further papers [Rutherford 2008a, Yavich 2007, Tan 2007, Williams-Gray 2007, Papaleo 2008, Lu 2007, Helkamaa 2007, Babovic 2008, Nackley 2007, Crespo-Facorro 2007, Wentz 2007, Rutherford 2008b, Reenilae 2010, Huo 2010, Ross 2008, Meyer 2009, Ho 2008a, Ho 2008b, Salih 2008, Salama 2008, Zeng 2010, Zhu 2009, Tsuji 2009b, Yasuda 2009, Meyers 2010]
- COMT; further papers [Sand 2008, Salama 2009]
- COMT-mb (catechol-O-methyltransferase, membrane-bound isoform); Rattus norvegicus [Meyers 2010]
- COMT-s (catechol-O-methyltransferase, soluble isoform); Rattus norvegicus [Meyers 2010]
- COMT1 (isoform); Mus musculus, Homo sapiens [Du 2008]
- COMT2 (isoform); Mus musculus, Homo sapiens [Du 2008]
- CTOMT1; Solanum lycopersicum [Mageroy 2012]
- L-COMT (large variant of catechol O-methyltransferase); Rattus norvegicus [Overbye 2009]
- MB-COMT; Homo sapiens, Rattus norvegicus [Hirano 2007b, Robinson 2012]
- MB-COMT (membrane-bound COMT); Callithrix jacchus [Zeng 2010]
- MB-COMT (membrane-bound catechol-O-methyltransferase); Mus musculus [Kaeenmaeki 2009]
- MB-COMT (membrane-bound enzyme form); Homo sapiens [Bai 2007, Doyle 2008]
- MB-COMT (membrane-bound form of catechol-O-methyltransferase); Homo sapiens, Sus scrofa [Bertocci 1991]
- MB-COMT (membrane-bound isoform); Homo sapiens [Salih 2008, Salama 2008]
- MB-COMT (two molecular forms: a soluble form (S-COMT) and in another form associated with membranes (MB-COMT)); Mus musculus, Homo sapiens, Sus scrofa, Oryctolagus cuniculus, Rattus norvegicus [Bonifacio 2007]
- S-COMT; Homo sapiens, Rattus norvegicus [Taskinen 2003, Tsuji 2009a, Ho 2008a]
- S-COMT (small variant of catechol O-methyltransferase); Rattus norvegicus [Overbye 2009]
- S-COMT (soluble COMT); Callithrix jacchus, Rattus norvegicus [Zeng 2010, Tsuji 2009b]
- S-COMT (soluble catechol-O-methyltransferase); Mus musculus [Kaeenmaeki 2009]
- S-COMT (soluble enzyme form); Homo sapiens [Bai 2007, Doyle 2008]
- S-COMT (soluble form of catechol-O-methyltransferase); Homo sapiens, Sus scrofa [Bertocci 1991]
- S-COMT (soluble isoform); Homo sapiens [Salih 2008, Salama 2008]
- S-COMT (two molecular forms: a soluble form (S-COMT) and in another form associated with membranes (MB-COMT)); Mus musculus, Homo sapiens, Sus scrofa, Oryctolagus cuniculus, Rattus norvegicus [Bonifacio 2007]
- SCOMT; Homo sapiens [Passarinha 2008]
- SCOMT (soluble isoform); Homo sapiens [Meyer 2009]

References:
[Bertocci 1991] Bertocci, B.; Garotta, G.; Da Prada, M.; Lahm, H.W.; Zurcher, G.; Virgallita, G.; Miggiano, V. Immunoaffinity purification and partial amino acid sequence analysis of catechol-O-methyltransferase from pig liver (1991), Biochim. Biophys. Acta, 1080, 103-109.
[Eshleman 1997] Eshleman, A.J.; Stewart, E.; Evenson, A.K.; Mason, J.N.; Blakely, R.D.; Janowsky, A.; Neve, K.A. Metabolism of catecholamines by catechol-O-methyltransferase in cells expressing recombinant catecholamine transporters (1997), J. Neurochem., 69, 1459-1466.
[Dawling 2001] Dawling, S.; Roodi, N.; Mernaugh, R.L.; Wang, X.; Parl, F.F. Catechol-O-methyltransferase (COMT)-mediated metabolism of catechol estrogens: comparison of wild-type and variant COMT isoforms (2001), Cancer Res., 61, 6716-6722.
[Chen 2004] Chen, J.; Lipska, B.K.; Halim, N.; Ma, Q.D.; Matsumoto, M.; Melhem, S.; et al. Functional analysis of genetic variation in catechol-O-methyltransferase (COMT): effects on mRNA, protein, and enzyme activity in postmortem human brain (2004), Am. J. Hum. Genet., 75, 807-821.
[Masuda 2003] Masuda, M.; Tsunoda, M.; Imai, K. High-performance liquid chromatography-fluorescent assay of catechol-O-methyltransferase activity in rat brain (2003), Anal. Bioanal. Chem., 376, 1069-1073.
[Tsunoda 2004] Tsunoda, M.; Imai, K. An assay for determination of rat adrenal catechol-O-methyltransferase activity: comparison of spontaneously hypertensive rats and Wistar-Kyoto rats (2004), Anal. Bioanal. Chem., 380, 887-890.
[Wang 2003] Wang, S.H.; Kuo, S.C.; Chen, S.C. High-performance liquid chromatography determination of methionine adenosyltransferase activity using catechol-O-methyltransferase-coupled fluorometric detection (2003), Anal. Biochem., 319, 13-20.
[Yao 2003] Yao, J.; Li, Y.; Chang, M.; Wu, H.; Yang, X.; Goodman, J.E.; Liu, X.; Liu, H.; Mesecar, A.D.; Van Breemen, R.B.; Yager, J.D.; Bolton, J.L. Catechol estrogen 4-hydroxyequilenin is a substrate and an inhibitor of catechol-O-methyltransferase (2003), Chem. Res. Toxicol., 16, 668-675.
[Taskinen 2003] Taskinen, J.; Ethell, B.T.; Pihlavisto, P.; Hood, A.M.; Burchell, B.; Coughtrie, M.W.H. Conjugation of catechols by recombinant human sulfotransferases, UDP-glucuronosyltransferases, and soluble catechol O-methyltransferase: structure-conjugation relationships and predictive models (2003), Drug Metab. Dispos., 31, 1187-1197.
[Nagai 2004] Nagai, M.; Conney, A.H.; Zhu, B.T. Strong inhibitory effects of common tea catechins and bioflavonoids on the O-methylation of catechol estrogens catalyzed by human liver cytosolic catechol-O-methyltransferase (2004), Drug Metab. Dispos., 32, 497-504.
[Cotton 2004] Cotton, N.J.; Stoddard, B.; Parson, W.W. Oxidative inhibition of human soluble catechol-O-methyltransferase (2004), J. Biol. Chem., 279, 23710-23718.
[Kim 2004] Kim, Y.H.; Moody, J.D.; Freeman, J.P.; Brezna, B.; Engesser, K.H.; Cerniglia, C.E. Evidence for the existence of PAH-quinone reductase and catechol-O-methyltransferase in Mycobacterium vanbaalenii PYR-1 (2004), J. Ind. Microbiol. Biotechnol., 31, 507-516.
[Lerner 2003] Lerner, C.; Masjost, B.; Ruf, A.; Gramlich, V.; Jakob-Roetne, R.; Zurcher, G.; Borroni, E.; Diederich, F. Bisubstrate inhibitors for the enzyme catechol-O-methyltransferase (COMT): influence of inhibitor preorganisation and linker length between the two substrate moieties on binding affinity (2003), Org. Biomol. Chem., 1, 42-49.
[van Duursen 2004] van Duursen, M.B.; Sanderson, J.T.; de Jong, P.C.; Kraaij, M.; van den Berg, M. Phytochemicals inhibit catechol-O-methyltransferase activity in cytosolic fractions from healthy human mammary tissues: implications for catechol estrogen-induced DNA damage (2004), Toxicol. Sci., 81, 316-324.
[Mantione 2008] Mantione, K.J.; Cadet, P.; Zhu, W.; Kream, R.M.; Sheehan, M.; Fricchione, G.L.; Goumon, Y.; Esch, T.; Stefano, G.B. Endogenous morphine signaling via nitric oxide regulates the expression of CYP2D6 and COMT: autocrine/paracrine feedback inhibition (2008), Addict. Biol., 13, 118-123.
[Baud 2007] Baud, P.; Courtet, P.; Perroud, N.; Jollant, F.; Buresi, C.; Malafosse, A. Catechol-O-methyltransferase polymorphism (COMT) in suicide attempters: a possible gender effect on anger traits (2007), Am. J. Med. Genet. B Neuropsychiatr. Genet., 144B, 1042-1047.
[Domschke 2007] Domschke, K.; Deckert, J.; Odonovan, M.C.; Glatt, S.J. Meta-analysis of COMT val158met in panic disorder: ethnic heterogeneity and gender specificity (2007), Am. J. Med. Genet. B Neuropsychiatr. Genet., 144B, 667-673.
[Pelayo-Teran 2008] Pelayo-Teran, J.M.; Crespo-Facorro, B.; Carrasco-Marin, E.; Perez-Iglesias, R.; Mata, I.; Arranz, M.J.; Leyva-Cobian, F.; Vazquez-Barquero, J.L. Catechol-O-methyltransferase Val158Met polymorphism and clinical characteristics in first episode non-affective psychosis (2008), Am. J. Med. Genet. B Neuropsychiatr. Genet., 147B, 550-556.
[Halleland 2009] Halleland, H.; Lundervold, A.J.; Halmy, A.; Haavik, J.; Johansson, S. Association between catechol O-methyltransferase (COMT) haplotypes and severity of hyperactivity symptoms in adults (2009), Am. J. Med. Genet. B Neuropsychiatr. Genet., 150B, 403-410.
[Barnett 2007] Barnett, J.H.; Heron, J.; Ring, S.M.; Golding, J.; Goldman, D.; Xu, K.; Jones, P.B. Gender-specific effects of the catechol-O-methyltransferase Val108/158Met polymorphism on cognitive function in children (2007), Am. J. Psychiatry, 164, 142-149.
[Ozkan-Ariksoysal 2008] Ozkan-Ariksoysal, D.; Tezcanli, B.; Kosova, B.; Ozsoz, M. Design of electrochemical biosensor systems for the detection of specific DNA sequences in PCR-amplified nucleic acids related to the catechol-O-methyltransferase Val108/158Met polymorphism based on intrinsic guanine signal (2008), Anal. Chem., 80, 588-596.
[Hirano 2007a] Hirano, Y.; Tsunoda, M.; Shimosawa, T.; Fujita, T.; Funatsu, T. Measurement of catechol-O-methyltransferase activity in the brain of Dahl salt-sensitive rats (2007), Biol. Pharm. Bull., 30, 2178-2180.
[Lehmann 2008] Lehmann, L.; Jiang, L.; Wagner, J. Soy isoflavones decrease the catechol-O-methyltransferase-mediated inactivation of 4-hydroxyestradiol in cultured MCF-7 cells (2008), Carcinogenesis, 29, 363-370.
[Bai 2007] Bai, H.W.; Shim, J.Y.; Yu, J.; Zhu, B.T. Biochemical and molecular modeling studies of the O-methylation of various endogenous and exogenous catechol substrates catalyzed by recombinant human soluble and membrane-bound catechol-O-methyltransferases (2007), Chem. Res. Toxicol., 20, 1409-1425.
[Zoccolella 2007] Zoccolella, S.; Iliceto, G.; deMari, M.; Livrea, P.; Lamberti, P. Management of L-Dopa related hyperhomocysteinemia: catechol-O-methyltransferase (COMT) inhibitors or B vitamins? Results from a review (2007), Clin. Chem. Lab. Med., 45, 1607-1613.
[Bonifacio 2007] Bonifacio, M.J.; Palma, P.N.; Almeida, L.; Soares-da-Silva, P. Catechol-O-methyltransferase and its inhibitors in Parkinsons disease (2007), CNS Drug Rev., 13, 352-379.
[Apud 2007] Apud, J.A.; Weinberger, D.R. Treatment of cognitive deficits associated with schizophrenia: potential role of catechol-O-methyltransferase inhibitors (2007), CNS Drugs, 21, 535-557.
[Zahid 2007] Zahid, M.; Saeed, M.; Lu, F.; Gaikwad, N.; Rogan, E.; Cavalieri, E. Inhibition of catechol-O-methyltransferase increases estrogen-DNA adduct formation (2007), Free Radic. Biol. Med., 43, 1534-1540.
[Hirano 2007b] Hirano, Y.; Tsunoda, M.; Shimosawa, T.; Matsui, H.; Fujita, T.; Funatsu, T. Suppression of catechol-O-methyltransferase activity through blunting of alpha2-adrenoceptor can explain hypertension in Dahl salt-sensitive rats (2007), Hypertens. Res., 30, 269-278.
[Cheon 2008] Cheon, K.A.; Jun, J.Y.; Cho, D.Y. Association of the catechol-O-methyltransferase polymorphism with methylphenidate response in a classroom setting in children with attention-deficit hyperactivity disorder (2008), Int. Clin. Psychopharmacol., 23, 291-298.
[Hirose 2007] Hirose, Y.; Tsutsui, T.W.; Ohno, M.; Barrett, J.C.; Tsutsui, T. Effects of a catechol-O-methyltransferase inhibitor on catechol estrogen-induced cellular transformation, chromosome aberrations and apoptosis in Syrian hamster embryo cells (2007), Int. J. Cancer, 120, 1627-1633.
[Savitz 2008] Savitz, J.B.; van der Merwe, L.; Newman, T.K.; Solms, M.; Stein, D.J.; Ramesar, R.S. The relationship between childhood abuse and dissociation. Is it influenced by catechol-O-methyltransferase (COMT) activity? (2008), Int. J. Neuropsychopharmacol., 11, 149-161.
[Lorentzon 2007] Lorentzon, M.; Eriksson, A.L.; Nilsson, S.; Mellstroem, D.; Ohlsson, C. Association between physical activity and BMD in young men is modulated by catechol-O-methyltransferase (COMT) genotype: the GOOD study (2007), J. Bone Miner. Res., 22, 1165-1172.
[Passarinha 2008] Passarinha, L.A.; Bonifacio, M.J.; Soares-da-Silva, P.; Queiroz, J.A. A new approach on the purification of recombinant human soluble catechol-O-methyltransferase from an Escherichia coli extract using hydrophobic interaction chromatography (2008), J. Chromatogr. A, 1177, 287-296.
[Stolk 2007] Stolk, L.; van Meurs, J.B.; Jhamai, M.; Arp, P.P.; van Leeuwen, J.P.; Hofman, A.; de Jong, F.H.; Pols, H.A.; Uitterlinden, A.G. The catechol-O-methyltransferase Met158 low-activity allele and association with nonvertebral fracture risk in elderly men (2007), J. Clin. Endocrinol. Metab., 92, 3206-3212.
[Rutherford 2008a] Rutherford, K.; Le Trong, I.; Stenkamp, R.E.; Parson, W.W. Crystal structures of human 108V and 108M catechol O-methyltransferase (2008), J. Mol. Biol., 380, 120-130.
[Yavich 2007] Yavich, L.; Forsberg, M.M.; Karayiorgou, M.; Gogos, J.A.; Maennistoe, P.T. Site-specific role of catechol-O-methyltransferase in dopamine overflow within prefrontal cortex and dorsal striatum (2007), J. Neurosci., 27, 10196-10209.
[Tan 2007] Tan, H.Y.; Chen, Q.; Goldberg, T.E.; Mattay, V.S.; Meyer-Lindenberg, A.; Weinberger, D.R.; Callicott, J.H. Catechol-O-methyltransferase Val158Met modulation of prefrontal-parietal-striatal brain systems during arithmetic and temporal transformations in working memory (2007), J. Neurosci., 27, 13393-13401.
[Williams-Gray 2007] Williams-Gray, C.H.; Hampshire, A.; Robbins, T.W.; Owen, A.M.; Barker, R.A. Catechol O-methyltransferase Val158Met genotype influences frontoparietal activity during planning in patients with Parkinsons disease (2007), J. Neurosci., 27, 4832-4838.
[Papaleo 2008] Papaleo, F.; Crawley, J.N.; Song, J.; Lipska, B.K.; Pickel, J.; Weinberger, D.R.; Chen, J. Genetic dissection of the role of catechol-O-methyltransferase in cognition and stress reactivity in mice (2008), J. Neurosci., 28, 8709-8723.
[Lu 2007] Lu, F.; Zahid, M.; Saeed, M.; Cavalieri, E.L.; Rogan, E.G. Estrogen metabolism and formation of estrogen-DNA adducts in estradiol-treated MCF-10F cells. The effects of 2,3,7,8-tetrachlorodibenzo-p-dioxin induction and catechol-O-methyltransferase inhibition (2007), J. Steroid Biochem. Mol. Biol., 105, 150-158.
[Helkamaa 2007] Helkamaa, T.; Reenilae, I.; Tuominen, R.K.; Soinila, S.; Vaeaenaenen, A.; Tilgmann, C.; Rauhala, P. Increased catechol-O-methyltransferase activity and protein expression in OX-42-positive cells in the substantia nigra after lipopolysaccharide microinfusion (2007), Neurochem. Int., 51, 412-423.
[Babovic 2008] Babovic, D.; OTuathaigh, C.M.; OConnor, A.M.; OSullivan, G.J.; Tighe, O.; Croke, D.T.; Karayiorgou, M.; Gogos, J.A.; Cotter, D.; Waddington, J.L. Phenotypic characterization of cognition and social behavior in mice with heterozygous versus homozygous deletion of catechol-O-methyltransferase (2008), Neuroscience, 155, 1021-1029.
[Nackley 2007] Nackley, A.G.; Tan, K.S.; Fecho, K.; Flood, P.; Diatchenko, L.; Maixner, W. Catechol-O-methyltransferase inhibition increases pain sensitivity through activation of both beta 2- and beta 3-adrenergic receptors (2007), Pain, 128, 199-208.
[Crespo-Facorro 2007] Crespo-Facorro, B.; Roiz-Santianez, R.; Pelayo-Teran, J.M.; Perez-Iglesias, R.; Carrasco-Marin, E.; Mata, I.; Gonzalez-Mandly, A.; Jorge, R.; Vazquez-Barquero, J.L. Low-activity allele of catechol-O-methyltransferase (COMTL) is associated with increased lateral ventricles in patients with first episode non-affective psychosis (2007), Prog. Neuropsychopharmacol. Biol. Psychiatry, 31, 1514-1518.
[Wentz 2007] Wentz, M.J.; Shi, S.Q.; Shi, L.; Salama, S.A.; Harirah, H.M.; Fouad, H.; Garfield, R.E.; Al-Hendy, A. Treatment with an inhibitor of catechol-O-methyltransferase activity reduces preterm birth and impedes cervical resistance to stretch in pregnant rats (2007), Reproduction, 134, 831-839.
[Tsuji 2009a] Tsuji, E.; Okazaki, K.; Takeda, K. Crystal structures of rat catechol-O-methyltransferase complexed with coumarine-based inhibitor (2009), Biochem. Biophys. Res. Commun., 378, 494-497.
[Overbye 2009] Overbye, A.; Seglen, P.O. Phosphorylated and non-phosphorylated forms of catechol O-methyltransferase in rat liver, brain and other tissues (2009), Biochem. J., 417, 535-545.
[Doyle 2008] Doyle, A.; Yager, J. Catechol-O-methyltransferase: Effects of the val108met polymorphism on protein turnover in human cells (2008), Biochim. Biophys. Acta, 1780, 27-33.
[Rutherford 2008b] Rutherford, K.; Alphandery, E.; McMillan, A.; Daggett, V.; Parson, W.W. The V108M mutation decreases the structural stability of catechol O-methyltransferase (2008), Biochim. Biophys. Acta, 1784, 1098-1105.
[Reenilae 2010] Reenilae, I.; Rauhala, P. Simultaneous analysis of catechol-O-methyl transferase activity, S-adenosylhomocysteine and adenosine (2010), Biomed. Chromatogr., 24, 294-300.
[Huo 2010] Huo, C.; Yang, H.; Cui, Q.C.; Dou, Q.P.; Chan, T.H. Proteasome inhibition in human breast cancer cells with high catechol-O-methyltransferase activity by green tea polyphenol EGCG analogs (2010), Bioorg. Med. Chem., 18, 1252-1258.
[Kaeenmaeki 2009] Kaeenmaeki, M.; Tammimaeki, A.; Garcia-Horsman, J.A.; Myoehaenen, T.; Schendzielorz, N.; Karayiorgou, M.; Gogos, J.A.; Maennistoe, P.T. Importance of membrane-bound catechol-O-methyltransferase in L-DOPA metabolism: a pharmacokinetic study in two types of Comt gene modified mice (2009), Br. J. Pharmacol., 158, 1884-1894.
[Ross 2008] Ross, J.R.; Riley, J.; Taegetmeyer, A.B.; Sato, H.; Gretton, S.; du Bois, R.M.; Welsh, K.I. Genetic variation and response to morphine in cancer patients: catechol-O-methyltransferase and multidrug resistance-1 gene polymorphisms are associated with central side effects (2008), Cancer, 112, 1390-1403.
[Meyer 2009] Meyer, M.R.; Maurer, H.H. Enantioselectivity in the methylation of the catecholic phase I metabolites of methylenedioxy designer drugs and their capability to inhibit catechol-O-methyltransferase-catalyzed dopamine 3-methylation (2009), Chem. Res. Toxicol., 22, 1205-1211.
[Ho 2008a] Ho, P.W.; Chu, A.C.; Kwok, K.H.; Liu, H.F.; Kung, M.H.; Ramsden, D.B.; Ho, S.L. Effects of plasticisers and related compounds on the expression of the soluble form of catechol-O-methyltransferase in MCF-7 cells (2008), Curr. Drug Metab., 9, 276-279.
[Ho 2008b] Ho, P.W.; Garner, C.E.; Ho, J.W.; Leung, K.C.; Chu, A.C.; Kwok, K.H.; Kung, M.H.; Burka, L.T.; Ramsden, D.B.; Ho, S.L. Estrogenic phenol and catechol metabolites of PCBs modulate catechol-O-methyltransferase expression via the estrogen receptor: potential contribution to cancer risk (2008), Curr. Drug Metab., 9, 304-309.
[Salih 2008] Salih, S.; Salama, S.; Fadl, A.; Nagamani, M.; Al-Hendy, A. Expression and cyclic variations of catechol-O-methyl transferase in human endometrial stroma (2008), Fertil. Steril., 90, 789-797.
[Salama 2008] Salama, S.A.; Kamel, M.; Awad, M.; Nasser, A.H.; Al-Hendy, A.; Botting, S.; Arrastia, C. Catecholestrogens induce oxidative stress and malignant transformation in human endometrial glandular cells: protective effect of catechol-O-methyltransferase (2008), Int. J. Cancer, 123, 1246-1254.
[Zeng 2010] Zeng, B.Y.; Balfour, R.H.; Jackson, M.J.; Rose, S.; Jenner, P. Expression of catechol-O-methyltransferase in the brain and periphery of normal and MPTP-treated common marmosets (2010), J. Neural Transm., 117, 45-51.
[Zhu 2009] Zhu, B.T.; Wang, P.; Nagai, M.; Wen, Y.; Bai, H.W. Inhibition of human catechol-O-methyltransferase (COMT)-mediated O-methylation of catechol estrogens by major polyphenolic components present in coffee (2009), J. Steroid Biochem. Mol. Biol., 113, 65-74.
[Tsuji 2009b] Tsuji, E.; Okazaki, K.; Isaji, M.; Takeda, K. Crystal structures of the apo and holo form of rat catechol-O-methyltransferase (2009), J. Struct. Biol., 165, 133-139.
[Yasuda 2009] Yasuda, S.; Yasuda, T.; Hui, Y.; Liu, M.Y.; Suiko, M.; Sakakibara, Y.; Liu, M.C. Concerted action of the cytosolic sulfotransferase, SULT1A3, and catechol-O-methyltransferase in the metabolism of dopamine in SK-N-MC human neuroblastoma cells (2009), Neurosci. Res., 64, 273-279.
[Meyers 2010] Meyers, B.; DAgostino, A.; Walker, J.; Kritzer, M. Gonadectomy and hormone replacement exert region- and enzyme isoform-specific effects on monoamine oxidase and catechol-O-methyltransferase activity in prefrontal cortex and neostriatum of adult male rats (2010), Neuroscience, 165, 850-862.
[Sand 2008] Sand, P.; Korte, G.; Domani, M.; Konstandin, N.; Karl, A.; Wagner, K.; Dinnbier, M. Alternatively spliced human catechol-O-methyltransferase (COMT) rationalizes lack of Val158Met effects on pain tolerance (2008), Pain, 136, 445-446.
[Salama 2009] Salama, S.A.; Kamel, M.W.; Botting, S.; Salih, S.M.; Borahay, M.A.; Hamed, A.A.; Kilic, G.S.; Saeed, M.; Williams, M.Y.; Diaz-Arrastia, C.R. Catechol-O-methyltransferase expression and 2-methoxyestradiol affect microtubule dynamics and modify steroid receptor signaling in leiomyoma cells (2009), PLoS ONE, 4, e7356.
[Du 2008] Du, X.; Schwander, M.; Moresco, E.M.; Viviani, P.; Haller, C.; Hildebrand, M.S.; Pak, K.; Tarantino, L.; Roberts, A.; Richardson, H.; Koob, G.; Najmabadi, H.; Ryan, A.F.; Smith, R.J.; Mueller, U.; Beutler, B. A catechol-O-methyltransferase that is essential for auditory function in mice and humans (2008), Proc. Natl. Acad. Sci. USA, 105, 14609-14614.
[Li 2010] Li, D.; Du, X.; Zhao, X.; Wang, J. Expression, purification and activity assay of the recombinant protein of Catechol-O-Methyltransferase from chinese white shrimp (Fenneropenaeus chinensis) (2010), Am. J. Biochem. Biotechnol., 6, 148-154.
[Rautio 2010] Rautio, J.; Leppaenen, J.; Lehtonen, M.; Laine, K.; Koskinen, M.; Pystynen, J.; Savolainen, J.; Sairanen, M. Design, synthesis and in vitro/in vivo evaluation of orally bioavailable prodrugs of a catechol-O-methyltransferase inhibitor (2010), Bioorg. Med. Chem. Lett., 20, 2614-2616.
[Ellermann 2011] Ellermann, M.; Paulini, R.; Jakob-Roetne, R.; Lerner, C.; Borroni, E.; Roth, D.; Ehler, A.; Schweizer, W.B.; Schlatter, D.; Rudolph, M.G.; Diederich, F. Molecular recognition at the active site of catechol-O-methyltransferase (COMT): adenine replacements in bisubstrate inhibitors (2011), Chemistry, 17, 6369-6381.
[Skopec 2011] Skopec, M.M.; Dearing, M.D. Differential expression and activity of catechol-O-methyl transferase (COMT) in a generalist (Neotoma albigula) and juniper specialist (Neotoma stephensi) woodrat (2011), Comp. Biochem. Physiol. C, 154, 383-390.
[Zhu 2010] Zhu, B.T.; Wu, K.Y.; Wang, P.; Cai, M.X.; Conney, A.H. O-methylation of catechol estrogens by human placental catechol-o-methyltransferase: interindividual differences in sensitivity to heat inactivation and to inhibition by dietary polyphenols (2010), Drug Metab. Dispos., 38, 1892-1899.
[Kiss 2010] Kiss, L.E.; Ferreira, H.S.; Torrao, L.; Bonifacio, M.J.; Palma, P.N.; Soares-da-Silva, P.; Learmonth, D.A. Discovery of a long-acting, peripherally selective inhibitor of catechol-O-methyltransferase (2010), J. Med. Chem., 53, 3396-3411.
[Yalcin 2010] Yalcin, D.; Bayraktar, O. Inhibition of catechol-O-methyltransferase (COMT) by some plant-derived alkaloids and phenolics (2010), J. Mol. Catal. B, 64, 162-166.
[Myoehaenen 2010] Myoehaenen, T.T.; Schendzielorz, N.; Maennistoe, P.T. Distribution of catechol-O-methyltransferase (COMT) proteins and enzymatic activities in wild-type and soluble COMT deficient mice (2010), J. Neurochem., 113, 1632-1643.
[Robinson 2012] Robinson, R.G.; Smith, S.M.; Wolkenberg, S.E.; Kandebo, M.; Yao, L.; Gibson, C.R.; Harrison, S.T.; Polsky-Fisher, S.; Barrow, J.C.; Manley, P.J.; Mulhearn, J.J.; Nanda, K.K.; Schubert, J.W.; Trotter, B.W.; Zhao, Z.; Sanders, J.M.; Smith, R.F.; McLoughlin, D.; Sharma, S.; Hall, D.L.; Walker, T.L.; Kershner, J.L.; , B. Characterization of non-nitrocatechol pan and isoform specific catechol-O-methyltransferase inhibitors and substrates (2012), ACS Chem. Neurosci., 3, 129-140.
[Lorenz 2014] Lorenz, M.; Paul, F.; Moobed, M.; Baumann, G.; Zimmermann, B.F.; Stangl, K.; Stangl, V. The activity of catechol-O-methyltransferase (COMT) is not impaired by high doses of epigallocatechin-3-gallate (EGCG) in vivo (2014), Eur. J. Pharmacol., 740, 645-651.
[Silva 2012] Silva, R.; Ferreira, S.; Bonifacio, M.J.; Dias, J.M.; Queiroz, J.A.; Passarinha, L.A. Optimization of fermentation conditions for the production of human soluble catechol-O-methyltransferase by Escherichia coli using artificial neural network (2012), J. Biotechnol., 160, 161-168.
[Moskovitz 2015] Moskovitz, J.; Walss-Bass, C.; Cruz, D.A.; Thompson, P.M.; Hairston, J.; Bortolato, M. The enzymatic activities of brain catechol-O-methyltransferase (COMT) and methionine sulphoxide reductase are correlated in a COMT Val/Met allele-dependent fashion (2015), Neuropathol. Appl. Neurobiol., 41, 941-951.
[Magina 2012] Magina, S.; Vieira-Coelho, M.A.; Serrao, M.P.; Kosmus, C.; Moura, E.; Moura, D. Ultraviolet B radiation differentially modifies catechol-O-methyltransferase activity in keratinocytes and melanoma cells (2012), Photodermatol. Photoimmunol. Photomed., 28, 137-141.
[Mageroy 2012] Mageroy, M.; Tieman, D.; Floystad, A.; Taylor, M.; Klee, H. A Solanum lycopersicum catechol-O-methyltransferase involved in synthesis of the flavor molecule guaiacol (2012), Plant J., 69, 1043-1051.
[Schendzielorz 2013] Schendzielorz, N.; Oinas, J.P.; Myoehaenen, T.T.; Reenilae, I.; Raasmaja, A.; Maennistoe, P.T. Catechol-O-methyltransferase (COMT) protein expression and activity after dopaminergic and noradrenergic lesions of the rat brain (2013), PLoS ONE, 8, e61392.
[Hursel 2014] Hursel, R.; Janssens, P.L.; Bouwman, F.G.; Mariman, E.C.; Westerterp-Plantenga, M.S. The role of catechol-O-methyl transferase Val(108/158)Met polymorphism (rs4680) in the effect of green tea on resting energy expenditure and fat oxidation: a pilot study (2014), PLoS ONE, 9, e106220.
[Poor 2016] Poor, M.; Zrinyi, Z.; K?szegi, T. Structure related effects of flavonoid aglycones on cell cycle progression of HepG2 cells Metabolic activation of fisetin and quercetin by catechol-O-methyltransferase (COMT) (2016), Biomed. Pharmacother., 83, 998-1005 .